Organism: Bifidobacterium longum NCC2705
Source: RegPrecise 3
Regulator type: Transcription factor
Regulation mode: repressor
Size: 6 genes in 2 operons
Method: comparative genomics reconstruction; positions are relative to the first gene's start codon

Regulated operons:
Operon nrdH-nrdI-nrdE-nrdF
  Sites: ACCCTATATCTAGGTT at -75 (score 4.2); CCACTACATATAGTGC at -43 (score 5.2)
  nrdH (BL0668): Glutaredoxin-like protein NrdH, required for reduction of Ribonucleotide reductase class Ib
  nrdI (BL0669): Ribonucleotide reduction protein NrdI
  nrdE (BL0670): Ribonucleotide reductase of class Ib (aerobic), alpha subunit (EC 1.17.4.1)
  nrdF (BL0671): Ribonucleotide reductase of class Ib (aerobic), beta subunit (EC 1.17.4.1)
Operon nrdD-nrdG
  Sites: ACCCTATAAATAGTTC at -174 (score 3.6); GCACTAGATATAGGGG at -142 (score 5)
  nrdD (BL1752): Ribonucleotide reductase of class III (anaerobic), large subunit (EC 1.17.4.2)
  nrdG (BL1753): Ribonucleotide reductase of class III (anaerobic), activating protein (EC 1.97.1.4)

Regulon: NrdR regulon
Biological process: Deoxyribonucleotide biosynthesis
Effector: Deoxyribonucleotides
Regulator family: NrdR
Regulator locus tag: BL1312
Regulog: NrdR - Bifidobacteriaceae
